# NPVF
Organism: Homo sapiens
Source: CellChatDB complex, pathway

Members (3):
- NPFFR1, NPFFR2, NPVF